# Alexander disease
KEGG disease H00065
Category: Neurodegenerative disease

Alexander disease is a rare, but often fatal neurological disorder that has been divided into three subtypes based on the age of onset: the infantile, juvenile and adult forms. The characteristic neuropathological feature of all forms of Alexander's disease is the presence of Rosenthal fibers which include protein aggregates that contain glial fibrillary acidic protein (GFAP) and small stress proteins in astrocytes.

## Genes
- GFAP (mutation) (glial fibrillary acidic protein)

## Pathways
- JAK-STAT signaling pathway (hsa04630)

## Classification
- Human diseases in ICD-11 classification > 08 Diseases of the nervous system > Multiple sclerosis or other white matter disorders > 8A44  Leukodystrophies

## Comment
- Disease class: leukodystrophy
- Affected regtion: midbrain, cerebellum
- Microscopic lesion: Rosenthal fibers

## Cross-references
- ICD-11: 8A44.2
- MeSH: D038261
- OMIM: 203450

## References
- Quinlan RA et al. GFAP and its role in Alexander disease. Exp Cell Res 313:2077-87 (2007) doi:10.1016/j.yexcr.2007.04.004
- Der Perng M et al. The Alexander disease-causing glial fibrillary acidic protein mutant, R416W, accumulates into Rosenthal fibers by a pathway that involves filament aggregation and the association of alpha B-crystallin and HSP27. Am J Hum Genet 79:197-213 (2006) doi:10.1086/504411
- Ishigaki K et al. TRH therapy in a patient with juvenile Alexander disease. Brain Dev 28:663-7 (2006) doi:10.1016/j.braindev.2006.05.001
- Li R et al. GFAP mutations in Alexander disease. Int J Dev Neurosci 20:259-68 (2002) doi:10.1016/S0736-5748(02)00019-9
- Brenner M et al. Mutations in GFAP, encoding glial fibrillary acidic protein, are associated with Alexander disease. Nat Genet 27:117-20 (2001) doi:10.1038/83679
